# Ethanolamine-phosphate cytidylyltransferase (gene PCYT2, UniProt Q5EA75, BMDBP00392) (part 3 of 4)

Organism: Bos taurus

## Pathways
Phosphatidylethanolamine Biosynthesis PE(16:1(9Z)/20:4(5Z,8Z,11Z,14Z)) (SMP0082356); Phosphatidylethanolamine Biosynthesis PE(16:1(9Z)/20:4(8Z,11Z,14Z,17Z)) (SMP0082357); Phosphatidylethanolamine Biosynthesis PE(16:1(9Z)/20:5(5Z,8Z,11Z,14Z,17Z)) (SMP0082358); Phosphatidylethanolamine Biosynthesis PE(16:1(9Z)/22:0) (SMP0082359); Phosphatidylethanolamine Biosynthesis PE(16:1(9Z)/22:1(13Z)) (SMP0082360); Phosphatidylethanolamine Biosynthesis PE(16:1(9Z)/22:2(13Z,16Z)) (SMP0082361); Phosphatidylethanolamine Biosynthesis PE(16:1(9Z)/22:4(7Z,10Z,13Z,16Z)) (SMP0082362); Phosphatidylethanolamine Biosynthesis PE(16:1(9Z)/22:5(4Z,7Z,10Z,13Z,16Z)) (SMP0082363); Phosphatidylethanolamine Biosynthesis PE(16:1(9Z)/22:5(7Z,10Z,13Z,16Z,19Z)) (SMP0082364); Phosphatidylethanolamine Biosynthesis PE(16:1(9Z)/22:6(4Z,7Z,10Z,13Z,16Z,19Z)) (SMP0082365); Phosphatidylethanolamine Biosynthesis PE(16:1(9Z)/24:0) (SMP0082366); Phosphatidylethanolamine Biosynthesis PE(16:1(9Z)/24:1(15Z)) (SMP0082367); Phosphatidylethanolamine Biosynthesis PE(18:0/18:0) (SMP0082368); Phosphatidylethanolamine Biosynthesis PE(18:0/18:1(11Z)) (SMP0082369); Phosphatidylethanolamine Biosynthesis PE(18:0/18:1(9Z)) (SMP0082370); Phosphatidylethanolamine Biosynthesis PE(18:0/18:2(9Z,12Z)) (SMP0082371); Phosphatidylethanolamine Biosynthesis PE(18:0/18:3(6Z,9Z,12Z)) (SMP0082372); Phosphatidylethanolamine Biosynthesis PE(18:0/18:3(9Z,12Z,15Z)) (SMP0082373); Phosphatidylethanolamine Biosynthesis PE(18:0/18:4(6Z,9Z,12Z,15Z)) (SMP0082374); Phosphatidylethanolamine Biosynthesis PE(18:0/20:0) (SMP0082375); Phosphatidylethanolamine Biosynthesis PE(18:0/20:1(11Z)) (SMP0082376); Phosphatidylethanolamine Biosynthesis PE(18:0/20:2(11Z,14Z)) (SMP0082377); Phosphatidylethanolamine Biosynthesis PE(18:0/20:3(5Z,8Z,11Z)) (SMP0082378); Phosphatidylethanolamine Biosynthesis PE(18:0/20:3(8Z,11Z,14Z)) (SMP0082379); Phosphatidylethanolamine Biosynthesis PE(18:0/20:4(5Z,8Z,11Z,14Z)) (SMP0082380); Phosphatidylethanolamine Biosynthesis PE(18:0/20:4(8Z,11Z,14Z,17Z)) (SMP0082381); Phosphatidylethanolamine Biosynthesis PE(18:0/20:5(5Z,8Z,11Z,14Z,17Z)) (SMP0082382); Phosphatidylethanolamine Biosynthesis PE(18:0/22:0) (SMP0082383); Phosphatidylethanolamine Biosynthesis PE(18:0/22:1(13Z)) (SMP0082384); Phosphatidylethanolamine Biosynthesis PE(18:0/22:2(13Z,16Z)) (SMP0082385); Phosphatidylethanolamine Biosynthesis PE(18:0/22:4(7Z,10Z,13Z,16Z)) (SMP0082386); Phosphatidylethanolamine Biosynthesis PE(18:0/22:5(4Z,7Z,10Z,13Z,16Z)) (SMP0082387); Phosphatidylethanolamine Biosynthesis PE(18:0/22:5(7Z,10Z,13Z,16Z,19Z)) (SMP0082388); Phosphatidylethanolamine Biosynthesis PE(18:0/22:6(4Z,7Z,10Z,13Z,16Z,19Z)) (SMP0082389); Phosphatidylethanolamine Biosynthesis PE(18:0/24:0) (SMP0082390); Phosphatidylethanolamine Biosynthesis PE(18:0/24:1(15Z)) (SMP0082391); Phosphatidylethanolamine Biosynthesis PE(18:1(11Z)/18:1(11Z)) (SMP0082392); Phosphatidylethanolamine Biosynthesis PE(18:1(11Z)/18:1(9Z)) (SMP0082393); Phosphatidylethanolamine Biosynthesis PE(18:1(11Z)/18:2(9Z,12Z)) (SMP0082394); Phosphatidylethanolamine Biosynthesis PE(18:1(11Z)/18:3(6Z,9Z,12Z)) (SMP0082395); Phosphatidylethanolamine Biosynthesis PE(18:1(11Z)/18:3(9Z,12Z,15Z)) (SMP0082396); Phosphatidylethanolamine Biosynthesis PE(18:1(11Z)/18:4(6Z,9Z,12Z,15Z)) (SMP0082397); Phosphatidylethanolamine Biosynthesis PE(18:1(11Z)/20:0) (SMP0082398); Phosphatidylethanolamine Biosynthesis PE(18:1(11Z)/20:1(11Z)) (SMP0082399); Phosphatidylethanolamine Biosynthesis PE(18:1(11Z)/20:2(11Z,14Z)) (SMP0082400); Phosphatidylethanolamine Biosynthesis PE(18:1(11Z)/20:3(5Z,8Z,11Z)) (SMP0082401); Phosphatidylethanolamine Biosynthesis PE(18:1(11Z)/20:3(8Z,11Z,14Z)) (SMP0082402); Phosphatidylethanolamine Biosynthesis PE(18:1(11Z)/20:4(5Z,8Z,11Z,14Z)) (SMP0082403); Phosphatidylethanolamine Biosynthesis PE(18:1(11Z)/20:4(8Z,11Z,14Z,17Z)) (SMP0082404); Phosphatidylethanolamine Biosynthesis PE(18:1(11Z)/20:5(5Z,8Z,11Z,14Z,17Z)) (SMP0082405); Phosphatidylethanolamine Biosynthesis PE(18:1(11Z)/22:0) (SMP0082406); Phosphatidylethanolamine Biosynthesis PE(18:1(11Z)/22:1(13Z)) (SMP0082408); Phosphatidylethanolamine Biosynthesis PE(18:1(11Z)/22:2(13Z,16Z)) (SMP0082409); Phosphatidylethanolamine Biosynthesis PE(18:1(11Z)/22:4(7Z,10Z,13Z,16Z)) (SMP0082410); Phosphatidylethanolamine Biosynthesis PE(18:1(11Z)/22:5(4Z,7Z,10Z,13Z,16Z)) (SMP0082411); Phosphatidylethanolamine Biosynthesis PE(18:1(11Z)/22:5(7Z,10Z,13Z,16Z,19Z)) (SMP0082412); Phosphatidylethanolamine Biosynthesis PE(18:1(11Z)/22:6(4Z,7Z,10Z,13Z,16Z,19Z)) (SMP0082413); Phosphatidylethanolamine Biosynthesis PE(18:1(11Z)/24:0) (SMP0082414); Phosphatidylethanolamine Biosynthesis PE(18:1(11Z)/24:1(15Z)) (SMP0082415); Phosphatidylethanolamine Biosynthesis PE(18:1(9Z)/18:1(9Z)) (SMP0082416); Phosphatidylethanolamine Biosynthesis PE(18:1(9Z)/18:2(9Z,12Z)) (SMP0082417); Phosphatidylethanolamine Biosynthesis PE(18:1(9Z)/18:3(6Z,9Z,12Z)) (SMP0082418); Phosphatidylethanolamine Biosynthesis PE(18:1(9Z)/18:3(9Z,12Z,15Z)) (SMP0082419); Phosphatidylethanolamine Biosynthesis PE(18:1(9Z)/18:4(6Z,9Z,12Z,15Z)) (SMP0082420); Phosphatidylethanolamine Biosynthesis PE(18:1(9Z)/20:0) (SMP0082421); Phosphatidylethanolamine Biosynthesis PE(18:1(9Z)/20:1(11Z)) (SMP0082422); Phosphatidylethanolamine Biosynthesis PE(18:1(9Z)/20:2(11Z,14Z)) (SMP0082423); Phosphatidylethanolamine Biosynthesis PE(18:1(9Z)/20:3(5Z,8Z,11Z)) (SMP0082424); Phosphatidylethanolamine Biosynthesis PE(18:1(9Z)/20:3(8Z,11Z,14Z)) (SMP0082425); Phosphatidylethanolamine Biosynthesis PE(18:1(9Z)/20:4(5Z,8Z,11Z,14Z)) (SMP0082426); Phosphatidylethanolamine Biosynthesis PE(18:1(9Z)/20:4(8Z,11Z,14Z,17Z)) (SMP0082427); Phosphatidylethanolamine Biosynthesis PE(18:1(9Z)/20:5(5Z,8Z,11Z,14Z,17Z)) (SMP0082428); Phosphatidylethanolamine Biosynthesis PE(18:1(9Z)/22:0) (SMP0082429); Phosphatidylethanolamine Biosynthesis PE(18:1(9Z)/22:1(13Z)) (SMP0082430); Phosphatidylethanolamine Biosynthesis PE(18:1(9Z)/22:2(13Z,16Z)) (SMP0082431); Phosphatidylethanolamine Biosynthesis PE(18:1(9Z)/22:4(7Z,10Z,13Z,16Z)) (SMP0082432); Phosphatidylethanolamine Biosynthesis PE(18:1(9Z)/22:5(4Z,7Z,10Z,13Z,16Z)) (SMP0082433); Phosphatidylethanolamine Biosynthesis PE(18:1(9Z)/22:5(7Z,10Z,13Z,16Z,19Z)) (SMP0082434); Phosphatidylethanolamine Biosynthesis PE(18:1(9Z)/22:6(4Z,7Z,10Z,13Z,16Z,19Z)) (SMP0082435); Phosphatidylethanolamine Biosynthesis PE(18:1(9Z)/24:0) (SMP0082437); Phosphatidylethanolamine Biosynthesis PE(18:1(9Z)/24:1(15Z)) (SMP0082438); Phosphatidylethanolamine Biosynthesis PE(18:2(9Z,12Z)/18:2(9Z,12Z)) (SMP0082439); Phosphatidylethanolamine Biosynthesis PE(18:2(9Z,12Z)/18:3(6Z,9Z,12Z)) (SMP0082440); Phosphatidylethanolamine Biosynthesis PE(18:2(9Z,12Z)/18:3(9Z,12Z,15Z)) (SMP0082441); Phosphatidylethanolamine Biosynthesis PE(18:2(9Z,12Z)/18:4(6Z,9Z,12Z,15Z)) (SMP0082442); Phosphatidylethanolamine Biosynthesis PE(18:2(9Z,12Z)/20:0) (SMP0082443); Phosphatidylethanolamine Biosynthesis PE(18:2(9Z,12Z)/20:1(11Z)) (SMP0082444); Phosphatidylethanolamine Biosynthesis PE(18:2(9Z,12Z)/20:2(11Z,14Z)) (SMP0082445); Phosphatidylethanolamine Biosynthesis PE(18:2(9Z,12Z)/20:3(5Z,8Z,11Z)) (SMP0082446); Phosphatidylethanolamine Biosynthesis PE(18:2(9Z,12Z)/20:3(8Z,11Z,14Z)) (SMP0082447); Phosphatidylethanolamine Biosynthesis PE(18:2(9Z,12Z)/20:4(5Z,8Z,11Z,14Z)) (SMP0082448); Phosphatidylethanolamine Biosynthesis PE(18:2(9Z,12Z)/20:4(8Z,11Z,14Z,17Z)) (SMP0082449); Phosphatidylethanolamine Biosynthesis PE(18:2(9Z,12Z)/20:5(5Z,8Z,11Z,14Z,17Z)) (SMP0082450); Phosphatidylethanolamine Biosynthesis PE(18:2(9Z,12Z)/22:0) (SMP0082451); Phosphatidylethanolamine Biosynthesis PE(18:2(9Z,12Z)/22:1(13Z)) (SMP0082452); Phosphatidylethanolamine Biosynthesis PE(18:2(9Z,12Z)/22:2(13Z,16Z)) (SMP0082453); Phosphatidylethanolamine Biosynthesis PE(18:2(9Z,12Z)/22:4(7Z,10Z,13Z,16Z)) (SMP0082454); Phosphatidylethanolamine Biosynthesis PE(18:2(9Z,12Z)/22:5(4Z,7Z,10Z,13Z,16Z)) (SMP0082455); Phosphatidylethanolamine Biosynthesis PE(18:2(9Z,12Z)/22:5(7Z,10Z,13Z,16Z,19Z)) (SMP0082456); Phosphatidylethanolamine Biosynthesis PE(18:2(9Z,12Z)/22:6(4Z,7Z,10Z,13Z,16Z,19Z)) (SMP0082457); Phosphatidylethanolamine Biosynthesis PE(18:2(9Z,12Z)/24:0) (SMP0082458); Phosphatidylethanolamine Biosynthesis PE(18:2(9Z,12Z)/24:1(15Z)) (SMP0082459); Phosphatidylethanolamine Biosynthesis PE(18:3(6Z,9Z,12Z)/18:3(6Z,9Z,12Z)) (SMP0082460); Phosphatidylethanolamine Biosynthesis PE(18:3(6Z,9Z,12Z)/18:3(9Z,12Z,15Z)) (SMP0082461); Phosphatidylethanolamine Biosynthesis PE(18:3(6Z,9Z,12Z)/18:4(6Z,9Z,12Z,15Z)) (SMP0082462); Phosphatidylethanolamine Biosynthesis PE(18:3(6Z,9Z,12Z)/20:0) (SMP0082463); Phosphatidylethanolamine Biosynthesis PE(18:3(6Z,9Z,12Z)/20:1(11Z)) (SMP0082464); Phosphatidylethanolamine Biosynthesis PE(18:3(6Z,9Z,12Z)/20:2(11Z,14Z)) (SMP0082465); Phosphatidylethanolamine Biosynthesis PE(18:3(6Z,9Z,12Z)/20:3(5Z,8Z,11Z)) (SMP0082466); Phosphatidylethanolamine Biosynthesis PE(18:3(6Z,9Z,12Z)/20:3(8Z,11Z,14Z)) (SMP0082468); Phosphatidylethanolamine Biosynthesis PE(18:3(6Z,9Z,12Z)/20:4(5Z,8Z,11Z,14Z)) (SMP0082469); Phosphatidylethanolamine Biosynthesis PE(18:3(6Z,9Z,12Z)/20:4(8Z,11Z,14Z,17Z)) (SMP0082470); Phosphatidylethanolamine Biosynthesis PE(18:3(6Z,9Z,12Z)/20:5(5Z,8Z,11Z,14Z,17Z)) (SMP0082471); Phosphatidylethanolamine Biosynthesis PE(18:3(6Z,9Z,12Z)/22:0) (SMP0082472); Phosphatidylethanolamine Biosynthesis PE(18:3(6Z,9Z,12Z)/22:1(13Z)) (SMP0082473); Phosphatidylethanolamine Biosynthesis PE(18:3(6Z,9Z,12Z)/22:2(13Z,16Z)) (SMP0082474); Phosphatidylethanolamine Biosynthesis PE(18:3(6Z,9Z,12Z)/22:4(7Z,10Z,13Z,16Z)) (SMP0082475); Phosphatidylethanolamine Biosynthesis PE(18:3(6Z,9Z,12Z)/22:5(4Z,7Z,10Z,13Z,16Z)) (SMP0082476); Phosphatidylethanolamine Biosynthesis PE(18:3(6Z,9Z,12Z)/22:5(7Z,10Z,13Z,16Z,19Z)) (SMP0082477); Phosphatidylethanolamine Biosynthesis PE(18:3(6Z,9Z,12Z)/22:6(4Z,7Z,10Z,13Z,16Z,19Z)) (SMP0082478); Phosphatidylethanolamine Biosynthesis PE(18:3(6Z,9Z,12Z)/24:0) (SMP0082479); Phosphatidylethanolamine Biosynthesis PE(18:3(6Z,9Z,12Z)/24:1(15Z)) (SMP0082480); Phosphatidylethanolamine Biosynthesis PE(18:3(9Z,12Z,15Z)/18:3(9Z,12Z,15Z)) (SMP0082481); Phosphatidylethanolamine Biosynthesis PE(18:3(9Z,12Z,15Z)/18:4(6Z,9Z,12Z,15Z)) (SMP0082482); Phosphatidylethanolamine Biosynthesis PE(18:3(9Z,12Z,15Z)/20:0) (SMP0082483); Phosphatidylethanolamine Biosynthesis PE(18:3(9Z,12Z,15Z)/20:1(11Z)) (SMP0082484); Phosphatidylethanolamine Biosynthesis PE(18:3(9Z,12Z,15Z)/20:2(11Z,14Z)) (SMP0082485); Phosphatidylethanolamine Biosynthesis PE(18:3(9Z,12Z,15Z)/20:3(5Z,8Z,11Z)) (SMP0082486); Phosphatidylethanolamine Biosynthesis PE(18:3(9Z,12Z,15Z)/20:3(8Z,11Z,14Z)) (SMP0082487); Phosphatidylethanolamine Biosynthesis PE(18:3(9Z,12Z,15Z)/20:4(5Z,8Z,11Z,14Z)) (SMP0082488); Phosphatidylethanolamine Biosynthesis PE(18:3(9Z,12Z,15Z)/20:4(8Z,11Z,14Z,17Z)) (SMP0082489); Phosphatidylethanolamine Biosynthesis PE(18:3(9Z,12Z,15Z)/20:5(5Z,8Z,11Z,14Z,17Z)) (SMP0082490); Phosphatidylethanolamine Biosynthesis PE(18:3(9Z,12Z,15Z)/22:0) (SMP0082491); Phosphatidylethanolamine Biosynthesis PE(18:3(9Z,12Z,15Z)/22:1(13Z)) (SMP0082492); Phosphatidylethanolamine Biosynthesis PE(18:3(9Z,12Z,15Z)/22:2(13Z,16Z)) (SMP0082493); Phosphatidylethanolamine Biosynthesis PE(18:3(9Z,12Z,15Z)/22:4(7Z,10Z,13Z,16Z)) (SMP0082494); Phosphatidylethanolamine Biosynthesis PE(18:3(9Z,12Z,15Z)/22:5(4Z,7Z,10Z,13Z,16Z)) (SMP0082495); Phosphatidylethanolamine Biosynthesis PE(18:3(9Z,12Z,15Z)/22:5(7Z,10Z,13Z,16Z,19Z)) (SMP0082496); Phosphatidylethanolamine Biosynthesis PE(18:3(9Z,12Z,15Z)/22:6(4Z,7Z,10Z,13Z,16Z,19Z)) (SMP0082497); Phosphatidylethanolamine Biosynthesis PE(18:3(9Z,12Z,15Z)/24:0) (SMP0082498); Phosphatidylethanolamine Biosynthesis PE(18:3(9Z,12Z,15Z)/24:1(15Z)) (SMP0082499); Phosphatidylethanolamine Biosynthesis PE(18:4(6Z,9Z,12Z,15Z)/18:4(6Z,9Z,12Z,15Z)) (SMP0082500); Phosphatidylethanolamine Biosynthesis PE(18:4(6Z,9Z,12Z,15Z)/20:0) (SMP0082501); Phosphatidylethanolamine Biosynthesis PE(18:4(6Z,9Z,12Z,15Z)/20:1(11Z)) (SMP0082502); Phosphatidylethanolamine Biosynthesis PE(18:4(6Z,9Z,12Z,15Z)/20:2(11Z,14Z)) (SMP0082503); Phosphatidylethanolamine Biosynthesis PE(18:4(6Z,9Z,12Z,15Z)/20:3(5Z,8Z,11Z)) (SMP0082504); Phosphatidylethanolamine Biosynthesis PE(18:4(6Z,9Z,12Z,15Z)/20:3(8Z,11Z,14Z)) (SMP0082505); Phosphatidylethanolamine Biosynthesis PE(18:4(6Z,9Z,12Z,15Z)/20:4(5Z,8Z,11Z,14Z)) (SMP0082507); Phosphatidylethanolamine Biosynthesis PE(18:4(6Z,9Z,12Z,15Z)/20:4(8Z,11Z,14Z,17Z)) (SMP0082508); Phosphatidylethanolamine Biosynthesis PE(18:4(6Z,9Z,12Z,15Z)/20:5(5Z,8Z,11Z,14Z,17Z)) (SMP0082509); Phosphatidylethanolamine Biosynthesis PE(18:4(6Z,9Z,12Z,15Z)/22:0) (SMP0082510); Phosphatidylethanolamine Biosynthesis PE(18:4(6Z,9Z,12Z,15Z)/22:1(13Z)) (SMP0082511); Phosphatidylethanolamine Biosynthesis PE(18:4(6Z,9Z,12Z,15Z)/22:2(13Z,16Z)) (SMP0082512); Phosphatidylethanolamine Biosynthesis PE(18:4(6Z,9Z,12Z,15Z)/22:4(7Z,10Z,13Z,16Z)) (SMP0082513); Phosphatidylethanolamine Biosynthesis PE(18:4(6Z,9Z,12Z,15Z)/22:5(4Z,7Z,10Z,13Z,16Z)) (SMP0082514); Phosphatidylethanolamine Biosynthesis PE(18:4(6Z,9Z,12Z,15Z)/22:5(7Z,10Z,13Z,16Z,19Z)) (SMP0082515); Phosphatidylethanolamine Biosynthesis PE(18:4(6Z,9Z,12Z,15Z)/22:6(4Z,7Z,10Z,13Z,16Z,19Z)) (SMP0082516); Phosphatidylethanolamine Biosynthesis PE(18:4(6Z,9Z,12Z,15Z)/24:0) (SMP0082517); Phosphatidylethanolamine Biosynthesis PE(18:4(6Z,9Z,12Z,15Z)/24:1(15Z)) (SMP0082518); Phosphatidylethanolamine Biosynthesis PE(20:0/20:0) (SMP0082520); Phosphatidylethanolamine Biosynthesis PE(20:0/20:1(11Z)) (SMP0082521); Phosphatidylethanolamine Biosynthesis PE(20:0/20:2(11Z,14Z)) (SMP0082522); Phosphatidylethanolamine Biosynthesis PE(20:0/20:3(5Z,8Z,11Z)) (SMP0082523); Phosphatidylethanolamine Biosynthesis PE(20:0/20:3(8Z,11Z,14Z)) (SMP0082524); Phosphatidylethanolamine Biosynthesis PE(20:0/20:4(5Z,8Z,11Z,14Z)) (SMP0082525); Phosphatidylethanolamine Biosynthesis PE(20:0/20:4(8Z,11Z,14Z,17Z)) (SMP0082526); Phosphatidylethanolamine Biosynthesis PE(20:0/20:5(5Z,8Z,11Z,14Z,17Z)) (SMP0082527); Phosphatidylethanolamine Biosynthesis PE(20:0/22:0) (SMP0082528); Phosphatidylethanolamine Biosynthesis PE(20:0/22:1(13Z)) (SMP0082529); Phosphatidylethanolamine Biosynthesis PE(20:0/22:2(13Z,16Z)) (SMP0082530); Phosphatidylethanolamine Biosynthesis PE(20:0/22:4(7Z,10Z,13Z,16Z)) (SMP0082531); Phosphatidylethanolamine Biosynthesis PE(20:0/22:5(4Z,7Z,10Z,13Z,16Z)) (SMP0082532); Phosphatidylethanolamine Biosynthesis PE(20:0/22:5(7Z,10Z,13Z,16Z,19Z)) (SMP0082533); Phosphatidylethanolamine Biosynthesis PE(20:0/22:6(4Z,7Z,10Z,13Z,16Z,19Z)) (SMP0082534); Phosphatidylethanolamine Biosynthesis PE(20:0/24:0) (SMP0082535); Phosphatidylethanolamine Biosynthesis PE(20:0/24:1(15Z)) (SMP0082536); Phosphatidylethanolamine Biosynthesis PE(20:1(11Z)/20:1(11Z)) (SMP0082537); Phosphatidylethanolamine Biosynthesis PE(20:1(11Z)/20:2(11Z,14Z)) (SMP0082538); Phosphatidylethanolamine Biosynthesis PE(20:1(11Z)/20:3(5Z,8Z,11Z)) (SMP0082539); Phosphatidylethanolamine Biosynthesis PE(20:1(11Z)/20:3(8Z,11Z,14Z)) (SMP0082540); Phosphatidylethanolamine Biosynthesis PE(20:1(11Z)/20:4(5Z,8Z,11Z,14Z)) (SMP0082541); Phosphatidylethanolamine Biosynthesis PE(20:1(11Z)/20:4(8Z,11Z,14Z,17Z)) (SMP0082542); Phosphatidylethanolamine Biosynthesis PE(20:1(11Z)/20:5(5Z,8Z,11Z,14Z,17Z)) (SMP0082543); Phosphatidylethanolamine Biosynthesis PE(20:1(11Z)/22:0) (SMP0082544); Phosphatidylethanolamine Biosynthesis PE(20:1(11Z)/22:1(13Z)) (SMP0082545); Phosphatidylethanolamine Biosynthesis PE(20:1(11Z)/22:2(13Z,16Z)) (SMP0082546); Phosphatidylethanolamine Biosynthesis PE(20:1(11Z)/22:4(7Z,10Z,13Z,16Z)) (SMP0082547); Phosphatidylethanolamine Biosynthesis PE(20:1(11Z)/22:5(4Z,7Z,10Z,13Z,16Z)) (SMP0082548); Phosphatidylethanolamine Biosynthesis PE(20:1(11Z)/22:5(7Z,10Z,13Z,16Z,19Z)) (SMP0082549); Phosphatidylethanolamine Biosynthesis PE(20:1(11Z)/22:6(4Z,7Z,10Z,13Z,16Z,19Z)) (SMP0082550); Phosphatidylethanolamine Biosynthesis PE(20:1(11Z)/24:0) (SMP0082551); Phosphatidylethanolamine Biosynthesis PE(20:1(11Z)/24:1(15Z)) (SMP0082552); Phosphatidylethanolamine Biosynthesis PE(20:2(11Z,14Z)/20:2(11Z,14Z)) (SMP0082553); Phosphatidylethanolamine Biosynthesis PE(20:2(11Z,14Z)/20:3(5Z,8Z,11Z)) (SMP0082554); Phosphatidylethanolamine Biosynthesis PE(20:2(11Z,14Z)/20:3(8Z,11Z,14Z)) (SMP0082555); Phosphatidylethanolamine Biosynthesis PE(20:2(11Z,14Z)/20:4(5Z,8Z,11Z,14Z)) (SMP0082556); Phosphatidylethanolamine Biosynthesis PE(20:2(11Z,14Z)/20:4(8Z,11Z,14Z,17Z)) (SMP0082557); Phosphatidylethanolamine Biosynthesis PE(20:2(11Z,14Z)/20:5(5Z,8Z,11Z,14Z,17Z)) (SMP0082558); Phosphatidylethanolamine Biosynthesis PE(20:2(11Z,14Z)/22:0) (SMP0082559); Phosphatidylethanolamine Biosynthesis PE(20:2(11Z,14Z)/22:1(13Z)) (SMP0082561); Phosphatidylethanolamine Biosynthesis PE(20:2(11Z,14Z)/22:2(13Z,16Z)) (SMP0082562); Phosphatidylethanolamine Biosynthesis PE(20:2(11Z,14Z)/22:4(7Z,10Z,13Z,16Z)) (SMP0082563); Phosphatidylethanolamine Biosynthesis PE(20:2(11Z,14Z)/22:5(4Z,7Z,10Z,13Z,16Z)) (SMP0082564); Phosphatidylethanolamine Biosynthesis PE(20:2(11Z,14Z)/22:5(7Z,10Z,13Z,16Z,19Z)) (SMP0082565); Phosphatidylethanolamine Biosynthesis PE(20:2(11Z,14Z)/22:6(4Z,7Z,10Z,13Z,16Z,19Z)) (SMP0082566); Phosphatidylethanolamine Biosynthesis PE(20:2(11Z,14Z)/24:0) (SMP0082567); Phosphatidylethanolamine Biosynthesis PE(20:2(11Z,14Z)/24:1(15Z)) (SMP0082568); Phosphatidylethanolamine Biosynthesis PE(20:3(5Z,8Z,11Z)/20:3(5Z,8Z,11Z)) (SMP0082569); Phosphatidylethanolamine Biosynthesis PE(20:3(5Z,8Z,11Z)/20:3(8Z,11Z,14Z)) (SMP0082570); Phosphatidylethanolamine Biosynthesis PE(20:3(5Z,8Z,11Z)/20:4(5Z,8Z,11Z,14Z)) (SMP0082571); Phosphatidylethanolamine Biosynthesis PE(20:3(5Z,8Z,11Z)/20:4(8Z,11Z,14Z,17Z)) (SMP0082572); Phosphatidylethanolamine Biosynthesis PE(20:3(5Z,8Z,11Z)/20:5(5Z,8Z,11Z,14Z,17Z)) (SMP0082573); Phosphatidylethanolamine Biosynthesis PE(20:3(5Z,8Z,11Z)/22:0) (SMP0082574); Phosphatidylethanolamine Biosynthesis PE(20:3(5Z,8Z,11Z)/22:1(13Z)) (SMP0082575); Phosphatidylethanolamine Biosynthesis PE(20:3(5Z,8Z,11Z)/22:2(13Z,16Z)) (SMP0082576); Phosphatidylethanolamine Biosynthesis PE(20:3(5Z,8Z,11Z)/22:4(7Z,10Z,13Z,16Z)) (SMP0082577); Phosphatidylethanolamine Biosynthesis PE(20:3(5Z,8Z,11Z)/22:5(4Z,7Z,10Z,13Z,16Z)) (SMP0082578); Phosphatidylethanolamine Biosynthesis PE(20:3(5Z,8Z,11Z)/22:5(7Z,10Z,13Z,16Z,19Z)) (SMP0082579); Phosphatidylethanolamine Biosynthesis PE(20:3(5Z,8Z,11Z)/22:6(4Z,7Z,10Z,13Z,16Z,19Z)) (SMP0082580); Phosphatidylethanolamine Biosynthesis PE(20:3(5Z,8Z,11Z)/24:0) (SMP0082581); Phosphatidylethanolamine Biosynthesis PE(20:3(5Z,8Z,11Z)/24:1(15Z)) (SMP0082582); Phosphatidylethanolamine Biosynthesis PE(20:3(8Z,11Z,14Z)/20:3(8Z,11Z,14Z)) (SMP0082583); Phosphatidylethanolamine Biosynthesis PE(20:3(8Z,11Z,14Z)/20:4(5Z,8Z,11Z,14Z)) (SMP0082584); Phosphatidylethanolamine Biosynthesis PE(20:3(8Z,11Z,14Z)/20:4(8Z,11Z,14Z,17Z)) (SMP0082585); Phosphatidylethanolamine Biosynthesis PE(20:3(8Z,11Z,14Z)/20:5(5Z,8Z,11Z,14Z,17Z)) (SMP0082586); Phosphatidylethanolamine Biosynthesis PE(20:3(8Z,11Z,14Z)/22:0) (SMP0082587); Phosphatidylethanolamine Biosynthesis PE(20:3(8Z,11Z,14Z)/22:1(13Z)) (SMP0082588); Phosphatidylethanolamine Biosynthesis PE(20:3(8Z,11Z,14Z)/22:2(13Z,16Z)) (SMP0082589); Phosphatidylethanolamine Biosynthesis PE(20:3(8Z,11Z,14Z)/22:4(7Z,10Z,13Z,16Z)) (SMP0082590); Phosphatidylethanolamine Biosynthesis PE(20:3(8Z,11Z,14Z)/22:5(4Z,7Z,10Z,13Z,16Z)) (SMP0082591); Phosphatidylethanolamine Biosynthesis PE(20:3(8Z,11Z,14Z)/22:5(7Z,10Z,13Z,16Z,19Z)) (SMP0082592); Phosphatidylethanolamine Biosynthesis PE(20:3(8Z,11Z,14Z)/22:6(4Z,7Z,10Z,13Z,16Z,19Z)) (SMP0082593); Phosphatidylethanolamine Biosynthesis PE(20:3(8Z,11Z,14Z)/24:0) (SMP0082594); Phosphatidylethanolamine Biosynthesis PE(20:3(8Z,11Z,14Z)/24:1(15Z)) (SMP0082595); Phosphatidylethanolamine Biosynthesis PE(20:4(5Z,8Z,11Z,14Z)/20:4(5Z,8Z,11Z,14Z)) (SMP0082596); Phosphatidylethanolamine Biosynthesis PE(20:4(5Z,8Z,11Z,14Z)/20:4(8Z,11Z,14Z,17Z)) (SMP0082597); Phosphatidylethanolamine Biosynthesis PE(20:4(5Z,8Z,11Z,14Z)/20:5(5Z,8Z,11Z,14Z,17Z)) (SMP0082598); Phosphatidylethanolamine Biosynthesis PE(20:4(5Z,8Z,11Z,14Z)/22:0) (SMP0082599); Phosphatidylethanolamine Biosynthesis PE(20:4(5Z,8Z,11Z,14Z)/22:1(13Z)) (SMP0082600); Phosphatidylethanolamine Biosynthesis PE(20:4(5Z,8Z,11Z,14Z)/22:2(13Z,16Z)) (SMP0082601); Phosphatidylethanolamine Biosynthesis PE(20:4(5Z,8Z,11Z,14Z)/22:4(7Z,10Z,13Z,16Z)) (SMP0082602); Phosphatidylethanolamine Biosynthesis PE(20:4(5Z,8Z,11Z,14Z)/22:5(4Z,7Z,10Z,13Z,16Z)) (SMP0082603); Phosphatidylethanolamine Biosynthesis PE(20:4(5Z,8Z,11Z,14Z)/22:5(7Z,10Z,13Z,16Z,19Z)) (SMP0082604); Phosphatidylethanolamine Biosynthesis PE(20:4(5Z,8Z,11Z,14Z)/22:6(4Z,7Z,10Z,13Z,16Z,19Z)) (SMP0082605); Phosphatidylethanolamine Biosynthesis PE(20:4(5Z,8Z,11Z,14Z)/24:0) (SMP0082606); Phosphatidylethanolamine Biosynthesis PE(20:4(5Z,8Z,11Z,14Z)/24:1(15Z)) (SMP0082607); Phosphatidylethanolamine Biosynthesis PE(20:4(8Z,11Z,14Z,17Z)/20:4(8Z,11Z,14Z,17Z)) (SMP0082608); Phosphatidylethanolamine Biosynthesis PE(20:4(8Z,11Z,14Z,17Z)/20:5(5Z,8Z,11Z,14Z,17Z)) (SMP0082609); Phosphatidylethanolamine Biosynthesis PE(20:4(8Z,11Z,14Z,17Z)/22:0) (SMP0082610); Phosphatidylethanolamine Biosynthesis PE(20:4(8Z,11Z,14Z,17Z)/22:1(13Z)) (SMP0082611); Phosphatidylethanolamine Biosynthesis PE(20:4(8Z,11Z,14Z,17Z)/22:2(13Z,16Z)) (SMP0082612); Phosphatidylethanolamine Biosynthesis PE(20:4(8Z,11Z,14Z,17Z)/22:4(7Z,10Z,13Z,16Z)) (SMP0082613); Phosphatidylethanolamine Biosynthesis PE(20:4(8Z,11Z,14Z,17Z)/22:5(4Z,7Z,10Z,13Z,16Z)) (SMP0082614); Phosphatidylethanolamine Biosynthesis PE(20:4(8Z,11Z,14Z,17Z)/22:5(7Z,10Z,13Z,16Z,19Z)) (SMP0082615); Phosphatidylethanolamine Biosynthesis PE(20:4(8Z,11Z,14Z,17Z)/22:6(4Z,7Z,10Z,13Z,16Z,19Z)) (SMP0082616); Phosphatidylethanolamine Biosynthesis PE(20:4(8Z,11Z,14Z,17Z)/24:0) (SMP0082617); Phosphatidylethanolamine Biosynthesis PE(20:4(8Z,11Z,14Z,17Z)/24:1(15Z)) (SMP0082618); Phosphatidylethanolamine Biosynthesis PE(20:5(5Z,8Z,11Z,14Z,17Z)/20:5(5Z,8Z,11Z,14Z,17Z)) (SMP0082619); Phosphatidylethanolamine Biosynthesis PE(20:5(5Z,8Z,11Z,14Z,17Z)/22:0) (SMP0082620); Phosphatidylethanolamine Biosynthesis PE(20:5(5Z,8Z,11Z,14Z,17Z)/22:1(13Z)) (SMP0082621); Phosphatidylethanolamine Biosynthesis PE(20:5(5Z,8Z,11Z,14Z,17Z)/22:2(13Z,16Z)) (SMP0082622); Phosphatidylethanolamine Biosynthesis PE(20:5(5Z,8Z,11Z,14Z,17Z)/22:4(7Z,10Z,13Z,16Z)) (SMP0082623); Phosphatidylethanolamine Biosynthesis PE(20:5(5Z,8Z,11Z,14Z,17Z)/22:5(4Z,7Z,10Z,13Z,16Z)) (SMP0082624); Phosphatidylethanolamine Biosynthesis PE(20:5(5Z,8Z,11Z,14Z,17Z)/22:5(7Z,10Z,13Z,16Z,19Z)) (SMP0082625); Phosphatidylethanolamine Biosynthesis PE(20:5(5Z,8Z,11Z,14Z,17Z)/22:6(4Z,7Z,10Z,13Z,16Z,19Z)) (SMP0082626); Phosphatidylethanolamine Biosynthesis PE(20:5(5Z,8Z,11Z,14Z,17Z)/24:0) (SMP0082627); Phosphatidylethanolamine Biosynthesis PE(20:5(5Z,8Z,11Z,14Z,17Z)/24:1(15Z)) (SMP0082628); Phosphatidylethanolamine Biosynthesis PE(22:0/22:0) (SMP0082629); Phosphatidylethanolamine Biosynthesis PE(22:0/22:1(13Z)) (SMP0082630); Phosphatidylethanolamine Biosynthesis PE(22:0/22:2(13Z,16Z)) (SMP0082631); Phosphatidylethanolamine Biosynthesis PE(22:0/22:4(7Z,10Z,13Z,16Z)) (SMP0082632); Phosphatidylethanolamine Biosynthesis PE(22:0/22:5(4Z,7Z,10Z,13Z,16Z)) (SMP0082633); Phosphatidylethanolamine Biosynthesis PE(22:0/22:5(7Z,10Z,13Z,16Z,19Z)) (SMP0082634); Phosphatidylethanolamine Biosynthesis PE(22:0/22:6(4Z,7Z,10Z,13Z,16Z,19Z)) (SMP0082635); Phosphatidylethanolamine Biosynthesis PE(22:0/24:0) (SMP0082636); Phosphatidylethanolamine Biosynthesis PE(22:0/24:1(15Z)) (SMP0082637); Phosphatidylethanolamine Biosynthesis PE(22:1(13Z)/22:1(13Z)) (SMP0082638); Phosphatidylethanolamine Biosynthesis PE(22:1(13Z)/22:2(13Z,16Z)) (SMP0082639); Phosphatidylethanolamine Biosynthesis PE(22:1(13Z)/22:4(7Z,10Z,13Z,16Z)) (SMP0082640); Phosphatidylethanolamine Biosynthesis PE(22:1(13Z)/22:5(4Z,7Z,10Z,13Z,16Z)) (SMP0082641)